Organism: Danio rerio (Zebrafish) (Brachydanio rerio)

Member: Acylglycerol kinase, mitochondrial, gene agk, UniProt Q7ZW00, EC 2.7.1.107, 2.7.1.138, 2.7.1.94
  a monoacylglycerol + ATP => a monoacyl-sn-glycero-3-phosphate + ADP + H(+) [RHEA:19293]
  a 1,2-diacyl-sn-glycerol + ATP => a 1,2-diacyl-sn-glycero-3-phosphate + ADP + H(+) [RHEA:10272]
  an N-acylsphing-4-enine + ATP => an N-acylsphing-4-enine 1-phosphate + ADP + H(+) [RHEA:17929]
  1-(9Z-octadecenoyl)-sn-glycerol + ATP => 1-(9Z-octadecenoyl)-sn-glycero-3-phosphate + ADP + H(+) [RHEA:41079]
  1,2-di-(9Z-octadecenoyl)-sn-glycerol + ATP => 1,2-di-(9Z-octadecenoyl)-sn-glycero-3-phosphate + ADP + H(+) [RHEA:40327]
  a 1-acyl-sn-glycerol + ATP => a 1-acyl-sn-glycero-3-phosphate + ADP + H(+) [RHEA:33747]
  1-hexadecanoyl-sn-glycerol + ATP => 1-hexadecanoyl-sn-glycero-3-phosphate + ADP + H(+) [RHEA:43308]
  a 2-acylglycerol + ATP => a 2-acyl-sn-glycerol 3-phosphate + ADP + H(+) [RHEA:39847]
  2-(5Z,8Z,11Z,14Z-eicosatetraenoyl)-glycerol + ATP => 2-(5Z,8Z,11Z,14Z-eicosatetraenoyl)-sn-glycero-3-phosphate + ADP + H(+) [RHEA:43316]
  1-(5Z,8Z,11Z,14Z-eicosatetraenoyl)-sn-glycerol + ATP => 1-(5Z,8Z,11Z,14Z-eicosatetraenoyl)-sn-glycero-3-phosphate + ADP + H(+) [RHEA:43328]
  N-(hexanoyl)sphing-4-enine + ATP => N-hexanoylsphing-4-enine 1-phosphate + ADP + H(+) [RHEA:43312]
  Cofactors: Mg(2+)
  Location: Mitochondrion inner membrane; Peripheral membrane protein. Mitochondrion intermembrane space
  Evidence for the pathway: by similarity

Pathway: glycerolipid metabolism (lipid metabolism) in Danio rerio (Zebrafish) (Brachydanio rerio).
